Operon: truA->rpsI operon
Species: Bacillus subtilis 168
Database: SubtiWiki

Genes in order:
1. truA (BSU_01480): pseudouridylate synthase I
2. rplM (BSU_01490): ribosomal protein L13 (uL13)
3. rpsI (BSU_01500): ribosomal protein S9 (uS9)

Negative regulation: stringent response
